# phospholipase C, PlcB (plcB, PA0026)

Organism: Pseudomonas aeruginosa PAO1
Location: Extracellular
General function: chemotaxis, protein secretion by the type II secretion system, protein transport by the Sec complex
Specific function: hydrolase activity, acting on ester bonds, phospholipase C activity, lipase activity

## Reactions
PHOSPHATIDYL-MYO-INOSITOL-45-BISPHOSPHA + Water => DIACYLGLYCEROL + D-myo-inositol (1,4,5)-trisphosphate + Hydrogen ion

## Gene Ontology
Function: hydrolase activity, acting on ester bonds; phospholipase C activity; lipase activity
Process: chemotaxis; protein secretion by the type II secretion system; protein transport by the Sec complex